Curated chemical-gene interactions, Comparative Toxicogenomics Database
Organism: Cebus capucinus

Interactions in context:
- BCHE protein results in increased hydrolysis of the compound (PMID 4631366)

Compound: butyrylcholine (MeSH C017100)
